BUD23 (SGD:S000000643)
GO-CAM causal activity model. Organism: Saccharomyces cerevisiae S288C.

Annotated activities:
- BUD23 acts in endonucleolytic cleavage in ITS1 to separate SSU-rRNA from 5.8S rRNA and LSU-rRNA from tricistronic rRNA transcript (SSU-rRNA, 5.8S rRNA, LSU-rRNA) [mutant phenotype: PMID 18332120]
- BUD23 acts in ribosomal small subunit export from nucleus [mutant phenotype: PMID 18332120]
- BUD23 acts in rRNA (guanine-N7)-methylation [mutant phenotype: PMID 18332120]
- BUD23 has rRNA (guanine) methyltransferase activity [mutant phenotype: PMID 18332120]
Other statements:
- BUD23 (located in cytoplasm) [high throughput direct assay: PMID 14562095]
- BUD23 (located in nucleolus) [direct assay: PMID 18332120]
- BUD23 (located in nucleus) [high throughput direct assay: PMID 14562095]